Simplified pathway diagram showing selected proposed targets of dimethyl fumarate (DMF) and potential associated mechanisms at the molecular level
Electrophile Signaling and Emerging Immuno- and Neuro-modulatory Electrophilic Pharmaceuticals. Jesse R. Poganik, et al. Front Aging Neurosci. 2020;12:1. PMC7019031, F2

Simplified pathway diagram showing selected proposed targets of dimethyl fumarate (DMF) and potential associated mechanisms at the molecular level. Solid arrows from DMF indicate literature evidence for direct binding to the target; dashed arrows indicate purported targets for which evidence of direct binding has not yet been provided (see text for detailed discussions). Thick dashed gray arrows indicate nuclear translocation events. Apart from Keap1, oligomeric states of proteins are depicted as monomeric for simplicity. Transcriptional co-regulators of Nrf2, NFκB, and CREB are omitted for clarity. Note that the mechanism of inhibition of NFκB signaling by activated HCA2 (gray arrow) remains poorly understood but is likely indirect (Offermanns and Schwaninger, ).

Possible Homo sapiens genes, matched automatically to the figure's text: CHUK, GAPDH, NFKBIA, KEAP1, NFKB1, NFKB2, REL, RELA, RELB, RPS6KA1, RPS6KA3, RPS6KA5, RPS6KA6, RPS6KA2, RPS6KA4, ATF2, CREB5, CREB3, CREB3L3, ATF1, CREB1, CREM, CREB3L2, CREB3L1, CREB3L4
